Target: RBSN
Organism: Homo sapiens
Identifier: Q9H1K0
Protein name: Rabenosyn-5

Regulation collected from pathway and interaction resources:
- MAPK14 (Mitogen-activated protein kinase 14) activates RBSN [HPRD, HPRD-phos, PhosphoPoint, PhosphoSite, SIGNOR, Sparser, iPTMnet, phosphoELM; PMID 16138080, 20068231]
- AR (Androgen receptor) regulates transcription of RBSN [HTRIdb; PMID 20610535]
- FOXP3 (Forkhead box protein P3) regulates transcription of RBSN [HTRIdb; PMID 20554955]
- Phosphorylation at Ser215 by MAPK14 [HPRD, KEA, PhosphoSite, SIGNOR, Sparser, phosphoELM; PMID 16138080, 20068231]
- Binding partners, no direction known: EHD1 [HINT, HPRD, IntAct, KEGG, LMPID, Lit-BM-17, Wang; PMID 15020713, 16251358, 20329706, 33961781]; EHD3 [HINT, IntAct, KEGG, Lit-BM-17, Wang; PMID 15020713, 16251358, 33961781]; RAB4A [HINT, HPRD, HuRI, IntAct, KEGG, Lit-BM-17, Wang; PMID 16034420, 29997244, 11788822, 32296183]; RAB5A [HINT, HPRD, Lit-BM-17, Wang; PMID 11062261, 16034420, 20534488, 15328530]; RAB5C [HINT, Wang; PMID 12493736, 16034420, 25114243]; VPS45 [BioGRID, HINT, HPRD, IntAct, KEGG; PMID 19931244, 33961781, 35271311, 11062261, 25416956]

Intercellular roles and location: intracellular, plasma membrane